Variant: EWSR1-ERG fusion
KEGG variant 2078v2, Homo sapiens
Type: 
Gene: ERG  ETS transcription factor ERG

Variations:
- translocation t(21;22)(q22;q12); COSF: 159 155 154

Networks:
- Transcription (cancer) (nt06240)

Diseases:
- Ewing sarcoma (H00035)

References:
- Helman LJ and Meltzer P. Mechanisms of sarcoma development. Nat Rev Cancer 3:685-94 (2003) doi:10.1038/nrc1168
- Thway K. Pathology of soft tissue sarcomas. Clin Oncol (R Coll Radiol) 21:695-705 (2009) doi:10.1016/j.clon.2009.07.016
